3-Hydroxy-isopentyl-CoA = 3-Methylbut-2-enoyl-CoA + H2O ( Valine,Leucine and Isoleucine degradation )

Organism: Homo sapiens
Source: INOH (Pathway Commons 12) MI0036901

Steps:

1. Lyase process
H2O + 3-Methylbut-2-enoyl-CoA <=> 3-Hydroxy-isopentyl-CoA
Takes place in: cell
Catalyst: ECHS1 | EHHADH | HADHA
Where:
  3-Hydroxy-isopentyl-CoA = 3-hydroxy-3-methylbutyl-CoA
Follows, from another pathway: 3-Methyl-butanoyl-CoA + Acceptor = 3-Methylbut-2-enoyl-CoA + Reduced acceptor ( Valine,Leucine and Isoleucine degradation )

Members (3): ECHS1, EHHADH, HADHA